Established and Emerging Mechanisms of Diabetic Cardiomyopathy
Established and Emerging Mechanisms of Diabetic Cardiomyopathy. Johannes Gollmer, et al. J Lipid Atheroscler. 2019 May;8(1):26-47. PMC7379081, F1

ROS, reactive oxygen species; DC, diabetic cardiomyopathy; FA, fatty acid; TAG, triacylglycerols; AGE, advanced glycation end product; NOX, NADPH oxidases; XO, xanthine oxidase; GLUT, glucose transport protein; CD, cluster of differentiation; FATP, fatty acid transport protein; ACS, acetyl-CoA synthetase; PPARα, peroxisome proliferator-activated receptor α; FAO, fatty acid oxidation; PPP, pentose phosphate pathway; NADPH, nicotinamide adenine dinucleotide phosphate; HBP, hexosamine biosynthetic pathway; O-GlcNAc, O-linked β-N-acetylglucosamine; SERCA, sarco(endo) plasmic reticulum Ca2+-ATPase; DAG, diacylglycerols; TAG, triacylglycerols; CPT, carnitine palmitoyltransferase; TCA, trichloroacetic acid; MAO, monoamine oxidases; PDH, pyruvate dehydrogenase; ADP, adenosine diphosphate; ATP, adenosine triphosphate; UCP, uncoupling protein.

Possible Mus musculus genes, matched automatically to the figure's text: Ppara, Cd36, ao
